titanium dioxide
Danio rerio, Comparative Toxicogenomics Database, MeSH C009495

Titanium dioxide results in decreased expression of mRNA:
- cki, copb2, cops4, cry1a, cry1b, cry2, cry-dash, cyp24a1, cyp51a1, fkbp5, guca1c, mknk2b, mmp9, nfil3-6, pde6ha, pdk2b, per2, ptgdsb.1, scamp5a, sgk1, slc16a9a, tefa, timp2b, zp3a.2 (PMID 21513982)

Titanium dioxide results in increased expression of mRNA:
- acvr2ba, cel.2, erich1, u2surp (PMID 21513982)

Interactions in context:
- titanium dioxide promotes the reaction [Lead results in decreased expression of GFAP mRNA] (PMID 25703175)
- titanium dioxide promotes the reaction [Lead results in decreased expression of MBPA mRNA] (PMID 25703175)
- [titanium dioxide co-treated with Lead] results in increased expression of TG mRNA (PMID 25703175)
- titanium dioxide promotes the reaction [Lead results in increased expression of TSHBA mRNA] (PMID 25703175)
- titanium dioxide promotes the reaction [Lead results in decreased expression of TTR mRNA] (PMID 25703175)
- titanium dioxide promotes the reaction [Lead results in decreased expression of TUBA1B mRNA] (PMID 25703175)
